HT1
Arabidopsis thaliana, iPTMnet

Note: the organism is that of the substrates

Substrates (phosphorylation sites) (1):
- GHR1 (Leucine-rich receptor-like protein kinase family protein): S100 (UniProt); S1015 (UniProt); S102 (UniProt); S1051 (UniProt); S1052 (UniProt); S105 (UniProt); S126 (UniProt); S262 (UniProt); S278 (UniProt); S281 (UniProt); S325 (UniProt); S410 (UniProt); S417 (UniProt); S434 (UniProt); S613 (UniProt); S614 (UniProt); S616 (UniProt); S678 (UniProt); S680 (UniProt); S698 (UniProt); S699 (UniProt); S700 (UniProt); S716 (UniProt); S718 (UniProt); S721 (UniProt); S724 (UniProt); S760 (UniProt); S769 (UniProt); T1010 (UniProt); T1045 (UniProt); T280 (UniProt); T415 (UniProt); T669 (UniProt); T675 (UniProt); T713 (UniProt); T720 (UniProt); T764 (UniProt); T928 (UniProt); Y1047 (UniProt); Y406 (UniProt); PMID 30361234
